Cell cycle regulation by p16Ink4b/p14ARF
Role of Ink4a/Arf Locus in Beta Cell Mass Expansion under Physiological and Pathological Conditions. Elisabet Salas, et al. J Diabetes Res. 2014;2014:873679. PMC3941170, F2

(a) Cell cycle regulation by p16Ink4b/p14ARF. p16Ink4b inhibits CDK4/6 activity, preventing RB phosphorylation, thus preventing G1/S transition. Inactivation of CDK4/6 promotes Rb/E2F1 association down-regulating transcription of E2F1 target genes, which would trigger G1/S transition. p14ARF inhibits MDM2 activity thereby stabilizing p53 and promoting beta cell senescence. (b) Regulation of beta cell Cdkn2a locus. Binding of PRC1 and PRC2 complex proteins to the p16/p14ARF promoter results in formation of heterochromatin leading to suppression of transcription. HDACs also repress Cdkn2a locus but they conform a regulatory feedback loop: release of E2F1 which up-regulates p14ARF leading to an inhibition of Mdm2 and inducing senescence through p21-p53 pathway. Betatrophin promotes beta cell proliferation by inhibiting Cdkn2a and increasing expression levels of cyclins and E2F1 (through a still unknown mechanism). lncRNA ANRIL, transcribed from the Cdkn2a locus, directly binds to the p16Ink4b transcript and also recruits the PRC complexes to repress the transcription of genes at this locus. ANRIL is induced by E2F1 after DNA damage. (c) Cdkn2a locus showing exons of p16Ink4b/p14ARF genes involved in alternate splicing. Promoter regions are shown in green.

Possible Homo sapiens genes, matched automatically to the figure's text: MDM2, CDK6, CDK4
Possible Mus musculus genes, matched automatically to the figure's text: Mdm2, Cdk6, Cdk4
